RBM5: innate immunity interactions
Curated in InnateDB. Organism: Homo sapiens.

RNF2 (RING1B) physically associates with RBM5 (physical association). anti bait coimmunoprecipitation, epithelial cell, prostate gland, PMID 24457600
SUZ12 physically associates with RBM5 (physical association). anti bait coimmunoprecipitation, epithelial cell, prostate gland, PMID 24457600